SynGO synapse annotation of Tnc
Organism: Mus musculus
Type: Gene Ontology causal activity model
Rationale: The supplemental table S1 contains 1264 proteins identified in the PSD preparation (Synaptic junctional protein preparation). As tenascins are generally described in the literature as extracellular matrix components we consider the protein as part of the perisynaptic or synaptic extracellular matrix.. Experimental description: "Briefly adult mouse brains (2-16 months, 20 animals, 10 g wet weight) were homogenized ..." p. 915
Gene products: Tnc

Annotated activities:
1. activity of Tnc [cell fractionation, mass spectrometry: PMID 16452087]
   occurs in: perisynaptic extracellular matrix (part of brain) [PMID 16452087]